cellobiose phosphorylase
KEGG ortholog K00702
EC: 2.4.1.20

[Reactions catalysed]
Cellobiose + Orthophosphate <=> D-Glucose 1-phosphate + D-Glucose (R00952)

[Pathways]
Starch and sucrose metabolism (map00500)
Metabolic pathways (map01100)

[Functional classification]
Enzymes > 2. Transferases > 2.4  Glycosyltransferases > 2.4.1  Hexosyltransferases > 2.4.1.20  cellobiose phosphorylase

[Cross-references]
GO: 0047738
CAZy: GT36

[References]
Yernool DA et al. Cloning and characterization of the glucooligosaccharide catabolic pathway beta-glucan glucohydrolase and cellobiose phosphorylase in the marine hyperthermophile Thermotoga neapolitana. J Bacteriol 182:5172-9 (2000) doi:10.1128/JB.182.18.5172-5179.2000
